Pathway figure: Graphical summary of the function and mechanism of miR-29b in CRC
Paper: Overexpression of microRNA-29b inhibits epithelial-mesenchymal transition and angiogenesis of colorectal cancer through the ETV4/ERK/EGFR axis. Yin Leng, et al. Cancer Cell Int. 2021;21:17. PMC7789299, Fig. 13
Automatic matches of the figure's words to Homo sapiens gene names (unchecked): SCPEP1, ETV4, MAPK3, MAPK1, CDH1, EGFR

Caption: The graphical summary of the function and mechanism of miR-29b in CRC. miR-29b inhibits expression of ETV4 and EGFR transcription, consequently disrupted activation of the ERK signaling pathway, thus suppressing EMT and angiogenesis in CRC
